Organism: Homo sapiens
Type: enzyme
EC: 2.7.10.2
Location: Nucleus; Cytoplasm
General function: Involved in protein kinase activity
Specific function: Phosphorylates KHDRBS1, KHDRBS2, KHDRBS3 and STAP2/BKS. May function as an intracellular signal transducer in epithelial tissues. Overexpression in mammary cells leads to mitogenically sensitization to EGF, and results in a partially transformed phenotype. Its presence in the nucleus appears to be linked to suppression of tumor progression
Domains: SH2 (PF00017), Pkinase_Tyr (PF07714), SH3_2 (PF07653)

Associated metabolites
Adenosine triphosphate; ADP

Gene Ontology
Component: nucleus; intracellular membrane-bounded organelle; membrane-bounded organelle; organelle
Function: catalytic activity; protein kinase activity; protein tyrosine kinase activity; non-membrane spanning protein tyrosine kinase activity; adenyl ribonucleotide binding; binding; transferase activity; transferase activity, transferring phosphorus-containing groups; kinase activity; nucleoside binding; purine nucleoside binding; adenyl nucleotide binding; atp binding; protein binding
Process: cellular metabolic process; metabolic process; protein amino acid phosphorylation; phosphorus metabolic process; phosphate metabolic process; phosphorylation

References
PMID 14702039, PMID 15489334, PMID 18691976, PMID 11780052, PMID 18083107, PMID 15951569, PMID 19534553, PMID 17389395, PMID 17344846, PMID 18296648, PMID 8036022, PMID 9749526, PMID 8940083, PMID 10980601, PMID 10913193, PMID 12833144, PMID 15471878, PMID 15870689, PMID 15056653

Protein: Protein-tyrosine kinase 6 (gene PTK6, UniProt Q13882, HMDBP01216, locus 20q13.3); also called Breast tumor kinase, Tyrosine-protein kinase BRK